Curated chemical-gene interactions, Comparative Toxicogenomics Database (part 2 of 3)
Organism: Homo sapiens

- the compound inhibits the reaction [Polymyxin B results in decreased cellular iron ion homeostasis], in Kidney, Cell Line (PMID 37088170)
- the compound inhibits the reaction [[Ropivacaine affects cellular iron ion homeostasis] which results in increased abundance of Iron], in Ovary, Cell Line, Tumor (PMID 36124980)
- the compound inhibits the reaction [[[Ropivacaine co-treated with Cisplatin] affects cellular iron ion homeostasis] which results in increased abundance of Iron], in Colon, Cell Line, Tumor, Intracellular Space (PMID 39053794)
- the compound inhibits the reaction [[[Ropivacaine results in increased susceptibility to Cisplatin] which affects cellular iron ion homeostasis] which results in increased abundance of Iron], in Colon, Cell Line, Tumor, Intracellular Space (PMID 39053794)
- the compound inhibits the reaction [[sinpeinine A affects cellular iron ion homeostasis] which results in increased abundance of Iron], in HT29 Cells (PMID 39551424)
- the compound inhibits the reaction [[sinpeinine A affects cellular iron ion homeostasis] which results in increased abundance of Iron], in HCT116 Cells (PMID 39551424)
- the compound inhibits the reaction [[[sodium arsenite results in increased abundance of Arsenic] which affects cellular iron ion homeostasis] which results in increased abundance of Iron], in Kidney, Cell Line, Transformed (PMID 37879473)
- the compound inhibits the reaction [[Valproic Acid affects cellular iron ion homeostasis] which results in increased abundance of Iron], in Hep G2 Cells (PMID 39147356)
- the compound inhibits the reaction [[valtrate affects cellular iron ion homeostasis] which results in increased abundance of Iron], in A549 Cells (PMID 36048842)
- the compound inhibits the reaction [[valtrate affects cellular iron ion homeostasis] which results in increased abundance of Iron], in Lung, Cell Line, Tumor (PMID 36048842)
- the compound promotes the reaction [[cobaltous chloride results in decreased abundance of Oxygen] inhibits the reaction [[erastin affects cellular iron ion homeostasis] which results in increased abundance of Iron]], in Cervix Uteri, Cell Line, Tumor (PMID 38727079)
- the compound promotes the reaction [[cobaltous chloride results in decreased abundance of Oxygen] inhibits the reaction [[erastin affects cellular iron ion homeostasis] which results in increased abundance of Iron]], in HeLa Cells (PMID 38727079)
- the compound affects the reaction [KDM4A protein affects the reaction [[cobaltous chloride results in decreased abundance of Oxygen] inhibits the reaction [erastin results in decreased cellular metabolic process]]], in Cervix Uteri, Cell Line, Tumor (PMID 38727079)
- the compound affects the reaction [KDM4A protein affects the reaction [[cobaltous chloride results in decreased abundance of Oxygen] inhibits the reaction [erastin results in decreased cellular metabolic process]]], in HeLa Cells (PMID 38727079)
- the compound affects the reaction [[sodium arsenite results in increased abundance of Arsenic] which affects cellular metabolic process], in Kidney, Cell Line, Transformed (PMID 37879473)
- [the compound co-treated with 7,8-Dihydro-7,8-dihydroxybenzo(a)pyrene 9,10-oxide] results in decreased cellular metabolic process, in Neurons, Cell Line, Tumor (PMID 36450496)
- the compound inhibits the reaction [1-nitropyrene results in decreased cellular metabolic process], in Trophoblasts, Cell Line, Transformed (PMID 37993079)
- the compound inhibits the reaction [1-nitropyrene results in decreased cellular metabolic process], in Placenta, Cell Line, Tumor (PMID 37993079)
- the compound inhibits the reaction [25-hydroxycholesterol results in decreased cellular metabolic process], in Trophoblasts, Cell Line, Transformed (PMID 39197811)
- the compound inhibits the reaction [7,8-Dihydro-7,8-dihydroxybenzo(a)pyrene 9,10-oxide results in decreased cellular metabolic process], in Neurons, Cell Line, Tumor (PMID 36450496)
- the compound inhibits the reaction [[Antimony Potassium Tartrate results in increased abundance of Antimony] which results in decreased cellular metabolic process], in PC12 Cells (PMID 39954839)
- the compound inhibits the reaction [arenobufagin results in decreased cellular metabolic process], in Neuroglia, Cell Line, Tumor (PMID 39617010)
- the compound inhibits the reaction [arsenic disulfide results in decreased cellular metabolic process], in Lung, Cell Line, Tumor (PMID 36321791)
- the compound inhibits the reaction [bisphenol A results in decreased cellular metabolic process], in Trophoblasts, Cell Line, Transformed (PMID 38326183)
- the compound inhibits the reaction [[Cadmium Chloride results in increased abundance of Cadmium] which results in decreased cellular metabolic process], in Kidney Tubules, Proximal, Cell Line, Transformed (PMID 30804470)
- the compound inhibits the reaction [Cisplatin results in decreased cellular metabolic process], in Kidney Tubules, Proximal, Epithelial Cells, Cell Line, Transformed (PMID 34785303)
- the compound inhibits the reaction [[Cisplatin results in decreased cellular metabolic process] which results in increased ferroptosis], in Kidney Tubules, Proximal, Epithelial Cells, Cell Line, Transformed (PMID 34785303)
- the compound inhibits the reaction [darolutamide results in decreased cellular metabolic process], in Prostate, Cell Line, Tumor (PMID 39309439)
- the compound inhibits the reaction [erastin results in decreased cellular metabolic process], in Hep G2 Cells (PMID 31323261)
- the compound inhibits the reaction [erastin results in decreased cellular metabolic process], in Lens, Crystalline, Epithelial Cells, Cell Line (PMID 37648051)
- the compound inhibits the reaction [erastin results in decreased cellular metabolic process], in Cervix Uteri, Cell Line, Tumor (PMID 38727079)
- the compound inhibits the reaction [erastin results in decreased cellular metabolic process], in HeLa Cells (PMID 38727079)
- the compound inhibits the reaction [erastin results in decreased cellular metabolic process], in Kidney Tubules, Proximal, Cell Line, Transformed (PMID 30804470)
- the compound inhibits the reaction [Firemaster BP-6 results in decreased cellular metabolic process], in Liver, Cell Line, Transformed (PMID 39934342)
- the compound inhibits the reaction [HMOX1 protein promotes the reaction [Doxycycline results in decreased cellular metabolic process]], in Pancreas, Cell Line, Tumor (PMID 38115220)
- the compound inhibits the reaction [HMOX1 protein promotes the reaction [erastin results in decreased cellular metabolic process]], in Pancreas, Cell Line, Tumor (PMID 38115220)
- the compound inhibits the reaction [lipopolysaccharide, E coli O55-B5 results in decreased cellular metabolic process], in Bronchi, Cell Line, Transformed (PMID 38454815)
- the compound inhibits the reaction [NOTCH1 protein affects cellular metabolic process], in Salivary Glands, Cell Line, Tumor (PMID 38253083)
- the compound inhibits the reaction [ochratoxin A results in decreased cellular metabolic process], in Kidney Tubules, Proximal, Cell Line, Tumor (PMID 38896176)
- the compound inhibits the reaction [Paraquat results in decreased cellular metabolic process], in A549 Cells (PMID 37507096)
- the compound inhibits the reaction [Particulate Matter results in decreased cellular metabolic process], in Neurons, Cell Line, Tumor (PMID 36700298)
- the compound inhibits the reaction [RSL3 compound promotes the reaction [Patulin results in decreased cellular metabolic process]], in Kidney Tubules, Proximal, Cell Line, Transformed (PMID 35772596)
- the compound inhibits the reaction [RSL3 compound promotes the reaction [Patulin results in decreased cellular metabolic process]], in HEK293 Cells (PMID 35772596)
- the compound inhibits the reaction [shogaol results in decreased cellular metabolic process], in Uterus, Cell Line, Tumor (PMID 36341865)
- the compound inhibits the reaction [sinpeinine A results in decreased cellular metabolic process], in HT29 Cells (PMID 39551424)
- the compound inhibits the reaction [sinpeinine A results in decreased cellular metabolic process], in HCT116 Cells (PMID 39551424)
- the compound inhibits the reaction [sodium arsenite results in decreased cellular metabolic process], in Fetus, Hepatocytes, Cell Line (PMID 32593899)
- the compound inhibits the reaction [[Vehicle Emissions results in increased abundance of Particulate Matter] which results in decreased cellular metabolic process], in A549 Cells (PMID 37832483)
- the compound inhibits the reaction [[Vehicle Emissions results in increased abundance of Particulate Matter] which results in decreased cellular metabolic process], in Bronchi, Epithelial Cells, Cell Line, Transformed (PMID 37832483)
- the compound promotes the reaction [[cobaltous chloride results in decreased abundance of Oxygen] inhibits the reaction [erastin results in decreased cellular metabolic process]], in Cervix Uteri, Cell Line, Tumor (PMID 38727079)
- the compound promotes the reaction [[cobaltous chloride results in decreased abundance of Oxygen] inhibits the reaction [erastin results in decreased cellular metabolic process]], in HeLa Cells (PMID 38727079)
- the compound results in increased cellular metabolic process, in Kidney Tubules, Proximal, Cell Line, Tumor (PMID 38896176)
- the compound inhibits the reaction [[Valproic Acid affects cholesterol metabolic process] which results in increased abundance of Cholesterol], in Hep G2 Cells (PMID 39147356)
- the compound inhibits the reaction [[25-hydroxycholesterol results in increased detection of oxidative stress] which affects regulation of mitochondrial membrane potential], in Trophoblasts, Cell Line, Transformed, Mitochondria (PMID 39197811)
- the compound inhibits the reaction [[25-hydroxycholesterol results in increased detection of oxidative stress] which results in increased abundance of 5-(6'-triphenylphosphoniumhexyl)-5,6-dihydro-6-phenyl-3,8-phenanthridinediammine], in Trophoblasts, Cell Line, Transformed, Mitochondria (PMID 39197811)
- the compound inhibits the reaction [[Nanotubes, Carbon results in increased detection of oxidative stress] which results in decreased abundance of Glutathione], in Lung, Cell Line, Tumor, Intracellular Space (PMID 39033796)
- the compound inhibits the reaction [[Nanotubes, Carbon results in increased detection of oxidative stress] which results in increased abundance of Malondialdehyde], in Lung, Cell Line, Tumor, Intracellular Space (PMID 39033796)
- the compound inhibits the reaction [[Paraquat results in increased detection of oxidative stress] which results in decreased abundance of Glutathione], in A549 Cells (PMID 37507096)
- the compound inhibits the reaction [[Paraquat results in increased detection of oxidative stress] which results in increased abundance of Glutathione Disulfide], in A549 Cells (PMID 37507096)
- the compound inhibits the reaction [[Paraquat results in increased detection of oxidative stress] which results in increased abundance of Malondialdehyde], in A549 Cells (PMID 37507096)
- the compound inhibits the reaction [[Paraquat results in increased detection of oxidative stress] which results in increased abundance of Reactive Oxygen Species], in A549 Cells (PMID 37507096)
- the compound inhibits the reaction [[Valproic Acid results in increased detection of oxidative stress] which results in decreased abundance of Glutathione], in Hep G2 Cells (PMID 39147356)
- the compound inhibits the reaction [[Valproic Acid results in increased detection of oxidative stress] which results in increased abundance of Malondialdehyde], in Hep G2 Cells (PMID 39147356)
- the compound inhibits the reaction [[Valproic Acid results in increased detection of oxidative stress] which results in increased abundance of Reactive Oxygen Species], in Hep G2 Cells (PMID 39147356)
- the compound inhibits the reaction [1-nitropyrene results in increased ferroptosis], in Trophoblasts, Cell Line, Transformed (PMID 37993079)
- the compound inhibits the reaction [1-nitropyrene results in increased ferroptosis], in Placenta, Cell Line, Tumor (PMID 37993079)
- the compound inhibits the reaction [erastin results in increased ferroptosis], in Hep G2 Cells (PMID 31323261)
- the compound inhibits the reaction [Hydrogen Peroxide promotes the reaction [[Paraquat co-treated with Maneb] results in increased ferroptosis]], in Dopaminergic Neurons, Cell Line, Tumor (PMID 30797899)
- the compound inhibits the reaction [[Paraquat co-treated with Maneb] results in increased ferroptosis], in Dopaminergic Neurons, Cell Line, Tumor (PMID 30797899)
- the compound inhibits the reaction [Tetradecanoylphorbol Acetate promotes the reaction [[Paraquat co-treated with Maneb] results in increased ferroptosis]], in Dopaminergic Neurons, Cell Line, Tumor (PMID 30797899)
- the compound affects glutathione metabolic process, in Kidney Tubules, Proximal, Cell Line, Tumor (PMID 38896176)
- [the compound affects glutathione metabolic process] which results in increased abundance of Glutathione, in Kidney Tubules, Proximal, Cell Line, Tumor (PMID 38896176)
- the compound affects the reaction [KDM4A protein affects the reaction [[cobaltous chloride results in decreased abundance of Oxygen] inhibits the reaction [[erastin affects glutathione metabolic process] which results in decreased abundance of Glutathione]]], in HeLa Cells (PMID 38727079)
- the compound affects the reaction [KDM4A protein affects the reaction [[cobaltous chloride results in decreased abundance of Oxygen] inhibits the reaction [[erastin affects glutathione metabolic process] which results in decreased abundance of Glutathione]]], in Cervix Uteri, Cell Line, Tumor (PMID 38727079)
- [the compound co-treated with 7,8-Dihydro-7,8-dihydroxybenzo(a)pyrene 9,10-oxide] affects glutathione metabolic process, in Neurons, Cell Line, Tumor (PMID 36450496)
- [[the compound co-treated with 7,8-Dihydro-7,8-dihydroxybenzo(a)pyrene 9,10-oxide] affects glutathione metabolic process] which results in decreased abundance of Glutathione, in Neurons, Cell Line, Tumor (PMID 36450496)
- the compound inhibits the reaction [1,3-dichloro-2-propanol results in increased glutathione metabolic process], in Hep G2 Cells (PMID 35870111)
- the compound inhibits the reaction [[1,3-dichloro-2-propanol results in increased glutathione metabolic process] which results in decreased abundance of Glutathione], in Hep G2 Cells (PMID 35870111)
- the compound inhibits the reaction [[1-nitropyrene affects glutathione metabolic process] which results in decreased abundance of Glutathione], in Trophoblasts, Cell Line, Transformed (PMID 37993079)
- the compound inhibits the reaction [[1-nitropyrene affects glutathione metabolic process] which results in decreased abundance of Glutathione], in Placenta, Cell Line, Tumor (PMID 37993079)
- the compound inhibits the reaction [[7,8-Dihydro-7,8-dihydroxybenzo(a)pyrene 9,10-oxide affects glutathione metabolic process] which results in decreased abundance of Glutathione], in Neurons, Cell Line, Tumor (PMID 36450496)
- the compound inhibits the reaction [[[Antimony Potassium Tartrate results in increased abundance of Antimony] which affects glutathione metabolic process] which results in decreased abundance of Glutathione], in PC12 Cells (PMID 39954839)
- the compound inhibits the reaction [[arsenic disulfide affects glutathione metabolic process] which results in decreased abundance of Glutathione], in Lung, Cell Line, Tumor (PMID 36321791)
- the compound inhibits the reaction [[erastin affects glutathione metabolic process] which results in decreased abundance of Glutathione], in Lens, Crystalline, Epithelial Cells, Cell Line, Intracellular Space (PMID 37648051)
- the compound inhibits the reaction [[erastin affects glutathione metabolic process] which results in decreased abundance of Glutathione], in HeLa Cells (PMID 38727079)
- the compound inhibits the reaction [[erastin affects glutathione metabolic process] which results in decreased abundance of Glutathione], in Cervix Uteri, Cell Line, Tumor (PMID 38727079)
- the compound inhibits the reaction [[Firemaster BP-6 affects glutathione metabolic process] which results in decreased abundance of Glutathione], in Liver, Cell Line, Transformed (PMID 39934342)
- the compound inhibits the reaction [[lipopolysaccharide, E coli O55-B5 affects glutathione metabolic process] which results in decreased abundance of Glutathione], in Bronchi, Cell Line, Transformed (PMID 38454815)
- the compound inhibits the reaction [[ochratoxin A affects glutathione metabolic process] which results in decreased abundance of Glutathione], in Kidney Tubules, Proximal, Cell Line, Tumor (PMID 38896176)
- the compound inhibits the reaction [[sinpeinine A affects glutathione metabolic process] which results in decreased abundance of Glutathione], in HCT116 Cells (PMID 39551424)
- the compound inhibits the reaction [[sinpeinine A affects glutathione metabolic process] which results in decreased abundance of Glutathione], in HT29 Cells (PMID 39551424)
- the compound inhibits the reaction [[sodium arsenite affects glutathione metabolic process] which results in decreased abundance of Glutathione], in Fetus, Hepatocytes, Cell Line (PMID 32593899)
- the compound inhibits the reaction [[[sodium arsenite results in increased abundance of Arsenic] which affects glutathione metabolic process] which results in decreased abundance of Glutathione], in Kidney, Cell Line, Transformed (PMID 37879473)
- the compound promotes the reaction [[cobaltous chloride results in decreased abundance of Oxygen] inhibits the reaction [[erastin affects glutathione metabolic process] which results in decreased abundance of Glutathione]], in HeLa Cells (PMID 38727079)
- the compound promotes the reaction [[cobaltous chloride results in decreased abundance of Oxygen] inhibits the reaction [[erastin affects glutathione metabolic process] which results in decreased abundance of Glutathione]], in Cervix Uteri, Cell Line, Tumor (PMID 38727079)
- [the compound co-treated with 7,8-Dihydro-7,8-dihydroxybenzo(a)pyrene 9,10-oxide] results in decreased glutathione peroxidase activity, in Neurons, Cell Line, Tumor (PMID 36450496)
- the compound inhibits the reaction [7,8-Dihydro-7,8-dihydroxybenzo(a)pyrene 9,10-oxide results in decreased glutathione peroxidase activity], in Neurons, Cell Line, Tumor (PMID 36450496)
- the compound inhibits the reaction [Butylated Hydroxyanisole results in increased iron import into cell], in Human Umbilical Vein Endothelial Cells (PMID 38657941)
- [the compound co-treated with 7,8-Dihydro-7,8-dihydroxybenzo(a)pyrene 9,10-oxide] affects iron ion homeostasis, in Neurons, Cell Line, Tumor (PMID 36450496)
- [[the compound co-treated with 7,8-Dihydro-7,8-dihydroxybenzo(a)pyrene 9,10-oxide] affects iron ion homeostasis] which results in increased abundance of Iron, in Neurons, Cell Line, Tumor (PMID 36450496)
- the compound inhibits the reaction [1,3-dichloro-2-propanol results in decreased iron ion homeostasis], in Hep G2 Cells (PMID 35870111)
- the compound inhibits the reaction [[1,3-dichloro-2-propanol results in decreased iron ion homeostasis] which results in increased abundance of Iron], in Hep G2 Cells (PMID 35870111)
- the compound inhibits the reaction [[7,8-Dihydro-7,8-dihydroxybenzo(a)pyrene 9,10-oxide affects iron ion homeostasis] which results in increased abundance of Iron], in Neurons, Cell Line, Tumor (PMID 36450496)
- the compound inhibits the reaction [isobavachalcone results in decreased iron ion homeostasis], in Hep G2 Cells (PMID 38581191)
- the compound inhibits the reaction [[sodium arsenite affects lipid catabolic process] which results in increased abundance of Malondialdehyde], in Fetus, Hepatocytes, Cell Line (PMID 32593899)
- the compound inhibits the reaction [[sodium arsenite results in increased abundance of Arsenic] which results in increased lipid droplet formation], in Kidney, Cell Line, Transformed (PMID 37879473)
- the compound inhibits the reaction [sodium arsenite results in increased lipid droplet formation], in Fetus, Hepatocytes, Cell Line (PMID 32593899)
- the compound inhibits the reaction [Valproic Acid results in increased lipid droplet formation], in Hep G2 Cells (PMID 39147356)
- the compound affects the reaction [KDM4A protein affects the reaction [[cobaltous chloride results in decreased abundance of Oxygen] inhibits the reaction [[erastin results in increased lipid oxidation] which results in increased abundance of Malondialdehyde]]], in HeLa Cells (PMID 38727079)

Compound: ferrostatin-1 (MeSH C573944)
